Phenylpropanoid biosynthesis (KEGG pathway)

99 reactions in ModelSEED biochemistry, ordered through shared intermediates.

1. L-Phenylalanine <=> NH3 + (E)-Cinnamate
  L-phenylalanine ammonia-lyase (trans-cinnamate-forming), rxn00495; EC 4.3.1.24, 4.3.1.25, 4.3.1.5; dG'0 -1.0 +/- 0.2 kcal/mol (openTECR)
2. NADPH + O2 + H+ + (E)-Cinnamate => H2O + NADP + 4-Coumarate
  trans-cinnamate,NADPH:oxygen oxidoreductase (4-hydroxylating), rxn01611; EC 1.14.13.11
3. ATP + CoA + 4-Coumarate <=> PPi + AMP + 4-Coumaroyl-CoA
  4-Coumarate:CoA ligase (AMP-forming), rxn01182; EC 6.2.1.12; dG'0 -2.8 +/- 0.4 kcal/mol (eQuilibrator)
4. NADPH + H+ + 4-Coumaroyl-CoA <=> NADP + CoA + p-Coumaraldehyde
  4-Hydroxycinnamyl aldehyde:NADP+ oxidoreductase (CoA-hydroxycinnamoylating), rxn01181; EC 1.2.1.44; dG'0 1.6 +/- 0.4 kcal/mol (eQuilibrator)
5. NADPH + H+ + p-Coumaraldehyde <=> NADP + p-Coumaryl alcohol
  4-coumaryl alcohol:NADP+ oxidoreductase, rxn02814; EC 1.1.1.195; dG'0 -6.9 +/- 0.3 kcal/mol (eQuilibrator)
6. UDP-glucose + p-Coumaryl alcohol => UDP + H+ + p-Coumaryl alcohol 4-O-glucoside
  UDPglucose:coniferyl-alcohol 4'-beta-D-glucosyltransferase, rxn02815; EC 2.4.1.111; dG'0 -18.4 +/- 0.5 kcal/mol (eQuilibrator)
7. L-Tyrosine => NH3 + 4-Coumarate
  L-tyrosine ammonia-lyase (trans-p-hydroxycinnamate-forming), rxn00530; EC 4.3.1.23, 4.3.1.25
8. H+ + 4-Coumarate => CO2 + 4-Vinylphenol
  phenylacrylic acid decarboxylase, rxn02118; EC 4.1.1.-
9. H2O + Sinapine => H+ + Choline + Sinapate
  Sinapoylcholine sinapohydrolase, rxn01714; EC 3.1.1.49; dG'0 -4.6 +/- 0.5 kcal/mol (eQuilibrator)
10. ATP + CoA + Sinapate <=> PPi + AMP + Sinapoyl-CoA
  Sinapate:CoA ligase (AMP-forming), rxn01590; EC 6.2.1.12; dG'0 -2.9 +/- 0.6 kcal/mol (eQuilibrator)
11. NADPH + H+ + Sinapoyl-CoA <=> NADP + CoA + Sinapaldehyde
  sinapoyl aldehyde:NADP+ oxidoreductase (CoA-sinapoylating), rxn01589; EC 1.2.1.44; dG'0 1.6 +/- 0.4 kcal/mol (eQuilibrator)
12. NADPH + H+ + Sinapaldehyde <=> NADP + Sinapyl alcohol
  Sinapyl alcohol:NADP+ oxidoreductase, rxn02758; EC 1.1.1.195; dG'0 -6.9 +/- 0.3 kcal/mol (eQuilibrator)
13. D-Glucose + Sinapyl alcohol => H2O + Syringin
  Syringin beta-D-glucosidase, rxn02574; EC 3.2.1.126; dG'0 -13.8 +/- 0.4 kcal/mol (eQuilibrator)
14. NADP + CoA + Cinnamaldehyde <=> NADPH + H+ + Cinnamoyl-CoA
  cinnamaldehyde:NADP+ oxidoreductase (CoA-cinnamoylating), rxn01815; EC 1.2.1.44; dG'0 -1.6 +/- 0.4 kcal/mol (eQuilibrator)
15. NADPH + O2 + H+ + Cinnamoyl-CoA => H2O + NADP + 4-Coumaroyl-CoA
  trans-cinnamate,NADPH:oxygen oxidoreductase (4-hydroxylating), rxn14020; EC 1.14.13.11
16. 4-Coumaroyl-CoA + Shikimate <=> CoA + 4-Coumaroylshikimate
  4-Coumaroyl-CoA:shikimate O-(hydroxycinnamoyl)transferase, rxn01743; EC 2.3.1.133
17. NADPH + O2 + H+ + 4-Coumaroylshikimate => H2O + NADP + 5-O-Caffeoylshikimic acid
  trans-5-O-(4-coumaroyl)-D-shikimate,NADPH:oxygen oxidoreductase (3'-hydorxylating), rxn07118; EC 1.14.13.36
18. CoA + 5-O-Caffeoylshikimic acid <=> Caffeoyl-CoA + Shikimate
  5-O-caffeoylshikimic acid:shikimate hydroxycinnamoyltransferase, rxn05137; EC 2.3.1.133, 3.1.2.-
19. S-Adenosyl-L-methionine + Caffeoyl-CoA <=> S-Adenosyl-homocysteine + H+ + Feruloyl-CoA
  S-Adenosyl-L-methionine:caffeoyl-CoA 3-O-methyltransferase, rxn01426; EC 2.1.1.104
20. Feruloyl-CoA => 5-Hydroxyferuloyl-CoA
  R06584, rxn04438
21. NADPH + H+ + 5-Hydroxyferuloyl-CoA <=> NADP + CoA + 5-Hydroxyconiferaldehyde
  cinnamaldehyde:NADP+ oxidoreductase (CoA-cinnamoylating), rxn04423; EC 1.2.1.44; dG'0 1.6 +/- 0.4 kcal/mol (eQuilibrator)
22. NADPH + H+ + 5-Hydroxyconiferaldehyde <=> NADP + 5-Hydroxyconiferyl alcohol
  cinnamyl-alcohol:NADP+ oxidoreductase, rxn04424; EC 1.1.1.195; dG'0 -6.9 +/- 0.3 kcal/mol (eQuilibrator)
23. S-Adenosyl-L-methionine + 5-Hydroxyconiferyl alcohol <=> S-Adenosyl-homocysteine + H+ + Sinapyl alcohol
  S-adenosyl-L-methionine:3,4-dihydroxy-trans-cinnamate 3-O-methyltransferase, rxn04431; EC 2.1.1.68
24. UDP-glucose + Sinapyl alcohol => UDP + H+ + Syringin
  UDPglucose:coniferyl-alcohol 4'-beta-D-glucosyltransferase, rxn02575; EC 2.4.1.111; dG'0 -18.4 +/- 0.5 kcal/mol (eQuilibrator)
25. H+ + Scopoletin => Ferulate
  R03580, rxn02556
26. ATP + CoA + Ferulate <=> PPi + AMP + Feruloyl-CoA
  Ferulate:CoA ligase (AMP-forming), rxn01571; EC 6.2.1.12, 6.2.1.34; dG'0 -2.8 +/- 0.4 kcal/mol (eQuilibrator)
27. NADP + CoA + Ferulaldehyde <=> NADPH + H+ + Feruloyl-CoA
  Coniferyl aldehyde:NADP+ oxidoreductase (CoA-feruloylating), rxn01570; EC 1.2.1.44; dG'0 0.0 +/- 0.5 kcal/mol (eQuilibrator)
28. UDP-glucose + Scopoletin => UDP + H+ + Scopolin
  UDPglucose:scopoletin O-beta-D-glucosyltransferase, rxn02568; EC 2.4.1.128; dG'0 -18.4 +/- 0.5 kcal/mol (eQuilibrator)
29. NADPH + O2 + H+ + p-Coumaroyl quinic acid => H2O + NADP + Chlorogenate
  trans-5-O-(4-coumaroyl)-D-quinate,NADPH:oxygen oxidoreductase (3'-hydorxylating), rxn03016; EC 1.14.13.36
30. Quinate + Caffeoyl-CoA <=> CoA + Chlorogenate
  Caffeoyl-CoA:quinate O-(3,4-dihydroxycinnamoyl)transferase, rxn01429; EC 2.3.1.133, 2.3.1.99, 3.1.2.-
31. H2O + Rattex => H+ + 2-Coumarinate
  R04999, rxn03403
32. D-Glucose + 2-Coumarinate => H2O + beta-D-Glucosyl-2-coumarinate
  beta-D-Glucosyl-2-coumarinate glucohydrolase, rxn03402; EC 3.2.1.21; dG'0 -13.8 +/- 0.4 kcal/mol (eQuilibrator)
33. beta-D-Glucosyl-2-coumarate <=> beta-D-Glucosyl-2-coumarinate
  R04686, rxn03203; EC 5.2.1.-; dG'0 0.0 +/- 0.0 kcal/mol (eQuilibrator)
34. CoA + p-Coumaroyl quinic acid => 4-Coumaroyl-CoA + Quinate
  p-coumaroyl-CoA:quinate hydroxycinnamoyltransferase, rxn05136; EC 2.3.1.133
35. 4-Coumaroyl-CoA => Caffeoyl-CoA
  p-coumaroyl-CoA:caffeoyl-CoA 3-hydroxylase, rxn05139; EC 1.14.13.-
36. NADP + CoA + Caffeyl aldehyde <=> NADPH + H+ + Caffeoyl-CoA
  Caffeic aldehyde:NADP+ oxidoreductase (CoA-caffeoylating), rxn01425; EC 1.2.1.44; dG'0 -0.4 +/- 0.6 kcal/mol (eQuilibrator)
37. ATP + CoA + Caffeate <=> PPi + AMP + Caffeoyl-CoA
  Caffeate:CoA ligase (AMP-forming), rxn01427; EC 6.2.1.12; dG'0 -1.6 +/- 0.4 kcal/mol (eQuilibrator)
38. N1,N5,N10-Triferuloyl spermidine => N1,N5,N10-Tricaffeoyl spermidine
  R08985, rxn15889; EC 2.1.1.-
39. N1,N5,N10-Triferuloyl spermidine => N1,N5,N10-Tri-(hydroxyferuloyl)-spermidine
  R08986, rxn15890; EC 1.14.13.-
40. S-Adenosyl-L-methionine + N1,N5,N10-Tri-(hydroxyferuloyl)-spermidine <=> S-Adenosyl-homocysteine + H+ + N1,N5-Tri-di(hydroxyferuloyl)-N10-sinapoyl-spermidine
  R08987, rxn15891; EC 2.1.1.-
41. NADPH + O2 + H+ + (E)-Cinnamate => H2O + NADP + trans-2-Hydroxycinnamate
  trans-Cinnamate,NADPH:oxygen oxidoreductase (2-hydroxylating), rxn01612; EC 1.14.13.14
42. UDP-glucose + trans-2-Hydroxycinnamate => UDP + H+ + beta-D-Glucosyl-2-coumarate
  UDPglucose:trans-2-hydroxycinnamate O-beta-D-glucosyltransferase, rxn02634; EC 2.4.1.114; dG'0 -18.4 +/- 0.5 kcal/mol (eQuilibrator)
43. ATP + CoA + (E)-Cinnamate <=> PPi + AMP + Cinnamoyl-CoA
  trans-Cinnamate:CoA ligase (AMP-forming), rxn01613; EC 6.2.1.-, 6.2.1.12
44. S-Adenosyl-L-methionine + 5-Hydroxyferulate <=> S-Adenosyl-homocysteine + H+ + Sinapate
  S-Adenosyl-L-methionine:3,4-dihydroxy-trans-cinnamate 3-O-methyltransferase, rxn01712; EC 2.1.1.68
45. UDP-glucose + Sinapate <=> UDP + 1-O-Sinapoyl-beta-D-glucose
  UDPglucose:sinapate D-glucosyltransferase, rxn01713; EC 2.4.1.120, 2.4.1.126; dG'0 0.9 +/- 0.0 kcal/mol (openTECR)
46. L-Malate + 1-O-Sinapoyl-beta-D-glucose <=> D-Glucose + Sinapoyl malate
  1-O-Sinapoyl-beta-D-glucose:(S)-malate O-sinapoyltransferase, rxn02382; EC 2.3.1.92
47. D-Glucose + Coniferol => H2O + Coniferin
  Coniferin beta-D-glucosidase, rxn01889; EC 3.2.1.126; dG'0 -15.4 +/- 0.4 kcal/mol (eQuilibrator)
48. NADP + Coniferol <=> NADPH + H+ + Ferulaldehyde
  coniferyl alcohol:NADP+ oxidoreductase, rxn01887; EC 1.1.1.194, 1.1.1.195; dG'0 0.8 +/- 0.7 kcal/mol (openTECR)
49. H2O + NAD + Ferulaldehyde <=> NADH + 2 H+ + Ferulate
  Coniferyl aldehyde:NAD oxidoreductase, rxn03970; EC 1.2.1.68; dG'0 -7.0 +/- 0.5 kcal/mol (eQuilibrator)
50. NADPH + O2 + H+ + Ferulate => H2O + NADP + 5-Hydroxyferulate
  R07440, rxn02554; EC 1.14.13.-
51. ATP + CoA + 5-Hydroxyferulate <=> PPi + AMP + 5-Hydroxyferuloyl-CoA
  4-coumarate:CoA ligase (AMP-forming), rxn04437; EC 6.2.1.12; dG'0 -2.8 +/- 0.4 kcal/mol (eQuilibrator)
52. S-Adenosyl-L-methionine + 5-Hydroxyferuloyl-CoA <=> S-Adenosyl-homocysteine + H+ + Sinapoyl-CoA
  S-adenosyl-L-methionine:caffeoyl-CoA 3-O-methyltransferase, rxn04432; EC 2.1.1.104
53. UDP-glucose + Coniferol => UDP + H+ + Coniferin
  UDPglucose:coniferyl-alcohol 4'-beta-D-glucosyltransferase, rxn01888; EC 2.4.1.111; dG'0 -20.0 +/- 0.6 kcal/mol (eQuilibrator)
54. D-Glucose + Sinapine <=> Choline + 1-O-Sinapoyl-beta-D-glucose
  1-O-(4-Hydroxy-3,5-dimethoxycinnamoyl)-beta-D-glucose:choline 1-O-(4-Hydroxy-3,5-dimethoxycinnamoyl)transferase, rxn02207; EC 2.3.1.91; dG'0 2.7 +/- 0.5 kcal/mol (eQuilibrator)
55. L-Malate + 1-O-Sinapoyl-beta-D-glucose <=> beta-D-Glucose + Sinapoyl malate
  1-O-Sinapoyl-beta-D-glucose:(S)-malate O-sinapoyltransferase, rxn15399; EC 2.3.1.92
56. beta-D-Glucose + Coniferol => H2O + Coniferin
  Coniferin beta-D-glucosidase, rxn15348; EC 3.2.1.126; dG'0 -15.5 +/- 0.4 kcal/mol (eQuilibrator)
57. O2 + Caffeate => 2 H+ + 3-(2-Carboxyethenyl)-cis,cis-muconate
  3,4-Dihydroxy-trans-cinnamate:oxygen 3,4-oxidoreductase (decyclizing), rxn02413; EC 1.13.11.22
58. S-Adenosyl-L-methionine + Caffeate <=> S-Adenosyl-homocysteine + H+ + Ferulate
  S-Adenosyl-L-methionine:3,4-dihydroxy-trans-cinnamate 3-O-methyltransferase, rxn02414; EC 2.1.1.68
59. H2O + NADP + Ferulaldehyde <=> NADPH + 2 H+ + Ferulate
  Coniferyl aldehyde:NADP oxidoreductase, rxn03971; EC 1.2.1.68; dG'0 -7.0 +/- 0.5 kcal/mol (eQuilibrator)
60. H+ + Caffeate => CO2 + 3,4-Dihydroxystyrene
  R03367, rxn02415; EC 4.1.1.-
61. D-Glucose + p-Coumaryl alcohol => H2O + p-Coumaryl alcohol 4-O-glucoside
  4-Hydroxycinnamyl alcohol 4-D-glucoside beta-D-glucosidase, rxn02816; EC 3.2.1.126; dG'0 -13.8 +/- 0.4 kcal/mol (eQuilibrator)
62. NADPH + H+ + Caffeyl aldehyde <=> NADP + Caffeyl alcohol
  cinnamyl-alcohol:NADP+ oxidoreductase, rxn04425; EC 1.1.1.195; dG'0 -6.9 +/- 0.3 kcal/mol (eQuilibrator)
63. S-Adenosyl-L-methionine + Caffeyl alcohol <=> S-Adenosyl-homocysteine + H+ + Coniferol
  S-adenosyl-L-methionine:3,4-dihydroxy-trans-cinnamate 3-O-methyltransferase, rxn04429; EC 2.1.1.68
64. NADPH + O2 + H+ + Coniferol => H2O + NADP + 5-Hydroxyconiferyl alcohol
  R06573, rxn04427; EC 1.14.13.-
65. 5-Hydroxyconiferyl alcohol <=> 5-Hydroxy-guaiacyl lignin
  donor:hydrogen-peroxide oxidoreductase, rxn07276; EC 1.11.1.21, 1.11.1.7
66. NADPH + O2 + H+ + Ferulaldehyde => H2O + NADP + 5-Hydroxyconiferaldehyde
  R06572, rxn04426; EC 1.14.13.-
67. S-Adenosyl-L-methionine + 5-Hydroxyconiferaldehyde <=> S-Adenosyl-homocysteine + H+ + Sinapaldehyde
  S-adenosyl-L-methionine:3,4-dihydroxy-trans-cinnamate 3-O-methyltransferase, rxn04430; EC 2.1.1.68
68. H2O + NAD + Sinapaldehyde => NADH + 2 H+ + Sinapate
  sinapoyl aldehyde:NAD oxidoreductase, rxn05142; EC 1.2.1.68; dG'0 -8.5 +/- 0.6 kcal/mol (eQuilibrator)
69. S-Adenosyl-L-methionine + Caffeyl aldehyde <=> S-Adenosyl-homocysteine + H+ + Ferulaldehyde
  caffeic aldehyde:3,4-dihydroxy-trans-cinnamate 3-O-methyltransferase, rxn04428; EC 2.1.1.68
70. p-Coumaraldehyde => Caffeyl aldehyde
  R06579, rxn04433; EC 1.14.13.-
71. p-Coumaryl alcohol => Caffeyl alcohol
  R06580, rxn04434
72. S-Adenosyl-L-methionine + Isoeugenol <=> S-Adenosyl-homocysteine + H+ + Isomethyleugenol
  S-adenosyl-L-methionine:isoeugenol O-methyltransferase, rxn05007; EC 2.1.1.146, 2.1.1.279
73. H2O + NADP + Sinapaldehyde => NADPH + 2 H+ + Sinapate
  sinapoyl aldehyde:NADP oxidoreductase, rxn05143; EC 1.2.1.68; dG'0 -8.5 +/- 0.6 kcal/mol (eQuilibrator)
74. Coniferol <=> Guaiacyl lignin
  Donor:hydrogen-peroxide oxidoreductase, rxn06186; EC 1.11.1.21, 1.11.1.7
75. Sinapyl alcohol <=> Syringyl lignin
  Donor:hydrogen-peroxide oxidoreductase, rxn06530; EC 1.11.1.21, 1.11.1.7
76. p-Coumaryl alcohol <=> p-Hydroxyphenyl lignin
  Donor:hydrogen-peroxide oxidoreductase, rxn06552; EC 1.11.1.21, 1.11.1.7
77. 4-Coumarate => Caffeate
  p-coumarate 3-hydroxylase, rxn07617; EC 1.14.13.-
78. H2O + 5-O-Caffeoylshikimic acid <=> H+ + Shikimate + Caffeate
  unnamed reaction, rxn40440
79. Coniferol + alpha-D-Glucose => H2O + Coniferin
  Coniferin beta-D-glucosidase, rxn15349; EC 3.2.1.126; dG'0 -15.5 +/- 0.4 kcal/mol (eQuilibrator)
80. beta-D-Glucose + Sinapine <=> Choline + 1-O-Sinapoyl-beta-D-glucose
  1-O-(4-Hydroxy-3,5-dimethoxycinnamoyl)-beta-D-glucose:choline 1-O-(4-Hydroxy-3,5-dimethoxycinnamoyl)transferase, rxn15389; EC 2.3.1.91; dG'0 2.5 +/- 0.6 kcal/mol (eQuilibrator)
81. L-Malate + 1-O-Sinapoyl-beta-D-glucose <=> Sinapoyl malate + alpha-D-Glucose
  1-O-Sinapoyl-beta-D-glucose:(S)-malate O-sinapoyltransferase, rxn15400; EC 2.3.1.92
82. Sinapine + alpha-D-Glucose <=> Choline + 1-O-Sinapoyl-beta-D-glucose
  1-O-(4-Hydroxy-3,5-dimethoxycinnamoyl)-beta-D-glucose:choline 1-O-(4-Hydroxy-3,5-dimethoxycinnamoyl)transferase, rxn15390; EC 2.3.1.91; dG'0 2.5 +/- 0.6 kcal/mol (eQuilibrator)
83. beta-D-Glucose + Sinapyl alcohol => H2O + Syringin
  Syringin beta-D-glucosidase, rxn15412; EC 3.2.1.126; dG'0 -13.9 +/- 0.4 kcal/mol (eQuilibrator)
84. Sinapyl alcohol + alpha-D-Glucose => H2O + Syringin
  Syringin beta-D-glucosidase, rxn15413; EC 3.2.1.126; dG'0 -13.9 +/- 0.4 kcal/mol (eQuilibrator)
85. beta-D-Glucose + p-Coumaryl alcohol => H2O + p-Coumaryl alcohol 4-O-glucoside
  4-Hydroxycinnamyl alcohol 4-D-glucoside beta-D-glucosidase, rxn15440; EC 3.2.1.126; dG'0 -13.9 +/- 0.4 kcal/mol (eQuilibrator)
86. p-Coumaryl alcohol + alpha-D-Glucose => H2O + p-Coumaryl alcohol 4-O-glucoside
  4-Hydroxycinnamyl alcohol 4-D-glucoside beta-D-glucosidase, rxn15441; EC 3.2.1.126; dG'0 -13.9 +/- 0.4 kcal/mol (eQuilibrator)
87. beta-D-Glucose + 2-Coumarinate => H2O + beta-D-Glucosyl-2-coumarinate
  beta-D-Glucosyl-2-coumarinate glucohydrolase, rxn15505; EC 3.2.1.21; dG'0 -13.9 +/- 0.4 kcal/mol (eQuilibrator)
88. 2-Coumarinate + alpha-D-Glucose => H2O + beta-D-Glucosyl-2-coumarinate
  beta-D-Glucosyl-2-coumarinate glucohydrolase, rxn15506; EC 3.2.1.21; dG'0 -13.9 +/- 0.4 kcal/mol (eQuilibrator)
89. 3 4-Coumaroyl-CoA + Spermidine <=> 3 CoA + 3 H+ + N1,N5,N10-Tricoumaroyl spermidine
  R08983, rxn15887; EC 2.3.1.-
90. N1,N5,N10-Tricoumaroyl spermidine => N1,N5,N10-Tricaffeoyl spermidine
  R08984, rxn15888; EC 1.14.13.-
91. NADPH + Coniferyl acetate => NADP + Acetate + Isoeugenol
  eugenol:NADP+ oxidoreductase (coniferyl acetate reducing), rxn16771; EC 1.1.1.319; dG'0 -22.8 +/- 0.6 kcal/mol (eQuilibrator)
92. NADPH + coumaryl acetate => NADP + Acetate + anol
  anol synthase, rxn21589; EC 1.1.1.-; dG'0 -22.8 +/- 0.6 kcal/mol (eQuilibrator)
93. S-Adenosyl-L-methionine + anol <=> S-Adenosyl-homocysteine + H+ + Anethole
  RXN-9312.c, rxn25495
94. NADPH + Coniferyl acetate => NADP + Acetate + Eugenol
  eugenol synthase, rxn23260; EC 1.1.1.318; dG'0 -22.1 +/- 0.6 kcal/mol (eQuilibrator)
95. S-Adenosyl-L-methionine + Eugenol <=> S-Adenosyl-homocysteine + H+ + O-Methyleugenol
  RXN-6741.c, rxn24200; EC 2.1.1.146
96. S-Adenosyl-L-methionine + Chavicol <=> S-Adenosyl-homocysteine + H+ + Estragole
  RXN-6742.c, rxn24201; EC 2.1.1.146
97. Acetyl-CoA + Coniferol <=> CoA + Coniferyl acetate
  RXN-9244.c, rxn25470; dG'0 -1.5 +/- 0.6 kcal/mol (eQuilibrator)
98. NADPH + coumaryl acetate => NADP + Acetate + Chavicol
  chavicol:NADP+ oxidoreductase, rxn40103; dG'0 -22.1 +/- 0.6 kcal/mol (eQuilibrator)
99. Acetyl-CoA + p-Coumaryl alcohol <=> CoA + coumaryl acetate
  unnamed reaction, rxn40104; dG'0 0.1 +/- 0.6 kcal/mol (eQuilibrator)